Caption: The design and function of PBMLR. (A) Construction of the porphyrinic metal-organic framework nanoparticle PBMLR through drug loading and lipid bilayer coating. (B) Metabolic pre-intervention model of PBMLR in tumor cells. After uptake of PBMLR nanoparticles via cRGD recognition sites, two inhibitor molecules release and play a synergistic role in metabolic intervention. Met inhibits aerobic metabolism, leading to the accumulation of oxygen. Meanwhile, BSO inhibits GSH biosynthesis, leading to a weakened detoxification pathway to prevent the loss of exogenous ROS. These modulations adjust the balance of intracellular redox homeostasis and will eventually induce cell death by enhancing the effect of PDT.
Paper: Redox dyshomeostasis modulation of the tumor intracellular environment through a metabolic intervention strategy for enhanced photodynamic therapy. Zuo Yang, et al. Theranostics. 2022;12(14):6143-6154. PMC9475470, SF1
Pathway figure: Redox dyshomeostasis modulation of the tumor intracellular environment through a metabolic intervention strategy for enhanced photodynamic therapy
